References for The Transmembrane 4 L6 (TM4L6) Family (TC 8.A.75)
============================================================

Anderson, K.R., R.A. Singer, D.A. Balderes, L. Hernandez-Lagunas, C.W. Johnson, K.B. Artinger, and L. Sussel. (2011). The L6 domain tetraspanin Tm4sf4 regulates endocrine pancreas differentiation and directed cell migration. Development 138: 3213-3224.
Attwood, M.M., A. Krishnan, V. Pivotti, S. Yazdi, M.S. Almén, and H.B. Schiöth. (2016). Topology based identification and comprehensive classification of four-transmembrane helix containing proteins (4TMs) in the human genome. BMC Genomics 17: 268.
Cai, L., Z. Liao, S. Li, R. Wu, J. Li, F. Ren, and H. Zhang. (2022). PLP1 may serve as a potential diagnostic biomarker of uterine fibroids. Front Genet 13: 1045395.
Chen, Q., B. Denard, C.E. Lee, S. Han, J.S. Ye, and J. Ye. (2016). Inverting the Topology of a Transmembrane Protein by Regulating the Translocation of the First Transmembrane Helix. Mol. Cell 63: 567-578.
Chen, Q., C.E. Lee, B. Denard, and J. Ye. (2014). Sustained induction of collagen synthesis by TGF-β requires regulated intramembrane proteolysis of CREB3L1. PLoS One 9: e108528.
Choi, S.I., S.Y. Kim, J. Lee, E.W. Cho, and I.G. Kim. (2014). TM4SF4 overexpression in radiation-resistant lung carcinoma cells activates IGF1R via elevation of IGF1. Oncotarget 5: 9823-9837.
Hong, J., B. Wong, C. Huynh, B. Tang, G. Ruffenach, M. Li, S. Umar, X. Yang, and M. Eghbali. (2023). -marked Endothelial Subpopulation Is Dysregulated in Pulmonary Arterial Hypertension. Am J Respir Cell Mol Biol 68: 381-394.
Jung, J.W., J.E. Kim, E. Kim, and J.W. Lee. (2020). Amino acid transporters as tetraspanin TM4SF5 binding partners. Exp Mol Med 52: 7-14.
Jung, J.W., J.E. Kim, E. Kim, H. Lee, H. Lee, E.A. Shin, and J.W. Lee. (2022). Liver-originated small extracellular vesicles with TM4SF5 target brown adipose tissue for homeostatic glucose clearance. J Extracell Vesicles 11: e12262.
Jung, J.W., S.J.Y. Macalino, M. Cui, J.E. Kim, H.J. Kim, D.G. Song, S.H. Nam, S. Kim, S. Choi, and J.W. Lee. (2019). Transmembrane 4 L Six Family Member 5 Senses Arginine for mTORC1 Signaling. Cell Metab. [Epub: Ahead of Print]
Kim, J.E., E. Kim, and J.W. Lee. (2022). TM4SF5-Mediated Regulation of Hepatocyte Transporters during Metabolic Liver Diseases. Int J Mol Sci 23:.
Kim, J.E., S.Y. Park, C. Kwak, Y. Lee, D.G. Song, J.W. Jung, H. Lee, E.A. Shin, Y. Pinanga, K.H. Pyo, E.H. Lee, W. Kim, S. Kim, C.D. Jun, J. Yun, S. Choi, H.W. Rhee, K.H. Liu, and J.W. Lee. (2024). Glucose-mediated mitochondrial reprogramming by cholesterol export at TM4SF5-enriched mitochondria-lysosome contact sites. Cancer Commun (Lond) 44: 47-75.
Lee, H., E. Kim, E.A. Shin, J.C. Shon, H. Sun, J.E. Kim, J.W. Jung, H. Lee, Y. Pinanga, D.G. Song, K.H. Liu, and J.W. Lee. (2022). Crosstalk between TM4SF5 and GLUT8 regulates fructose metabolism in hepatic steatosis. Mol Metab 58: 101451.
Li, Y., L. Wang, J. Qiu, L. Da, P. Tiollais, Z. Li, and M. Zhao. (2012). Human tetraspanin transmembrane 4 superfamily member 4 or intestinal and liver tetraspan membrane protein is overexpressed in hepatocellular carcinoma and accelerates tumor cell growth. Acta Biochim Biophys Sin (Shanghai) 44: 224-232.
Park, D., E. Kim, H. Lee, E.A. Shin, H. Lee, and J.W. Lee. (2021). Tetraspanin TM4SF5 in hepatocytes negatively modulates SLC27A transporters during acute fatty acid supply. Arch Biochem Biophys 710: 109004.
Rossi, G., G. Ordazzo, N.N. Vanni, V. Castoldi, A. Iannielli, D. Di Silvestre, E. Bellini, L. Bernardo, S.G. Giannelli, M. Luoni, S. Muggeo, L. Leocani, P. Mauri, and V. Broccoli. (2023). MCT1-dependent energetic failure and neuroinflammation underlie optic nerve degeneration in Wolfram syndrome mice. Elife 12:.
Subramanian, V.S., S.M. Nabokina, and H.M. Said. (2014). Association of TM4SF4 with the human thiamine transporter-2 in intestinal epithelial cells. Dig Dis Sci 59: 583-590.
Wang, J., L.N. Kinch, B. Denard, C.E. Lee, E. Esmaeilzadeh Gharehdaghi, N. Grishin, and J. Ye. (2019). Identification of residues critical for topology inversion of the transmembrane protein TM4SF20 through regulated alternative translocation. J. Biol. Chem. 294: 6054-6061.
Ye, J. (2020). Transcription factors activated through RIP (Regulated Intramembrane Proteolysis) and RAT (Regulated Alternative Translocation)). J. Biol. Chem. [Epub: Ahead of Print]
Zhao, J., C. Wang, R. Fan, X. Liu, and W. Zhang. (2022). A prognostic model based on clusters of molecules related to epithelial-mesenchymal transition for idiopathic pulmonary fibrosis. Front Genet 13: 1109903.
Zheng, Y.W., M. Wang, Z.M. Zhong, G.Q. Wu, T. Zhang, L.L. Chen, and M. Li. (2022). TM4SF1 promotes glioma malignancy through multiple mechanisms. Neoplasma 69: 859-867.